Reaction: ATP (MNXM3) + 1-phosphatidyl-1D-myo-inositol 3,4-bisphosphate(5-) (MNXM732422) = ADP (MNXM40333) + 1-phosphatidyl-1D-myo-inositol 3,4,5-trisphosphate(7-) (MNXM726371)
Not balanced or not checked.
Compounds:
- ATP (MNXM3; chebi:30616), C10H12N5O13P3, charge -4, SMILES NC1=NC=NC2=C1N=CN2[C@@H]1O[C@H](COP(=O)([O-])OP(=O)([O-])OP(=O)([O-])[O-])[C@@H](O)[C@H]1O
- 1-phosphatidyl-1D-myo-inositol 3,4-bisphosphate(5-) (MNXM732422; biggM:pail34p_cho)
- ADP (MNXM40333; chebi:456216), C10H12N5O10P2, charge -3, SMILES NC1=NC=NC2=C1N=CN2[C@@H]1O[C@H](COP(=O)([O-])OP(=O)([O-])[O-])[C@@H](O)[C@H]1O
- 1-phosphatidyl-1D-myo-inositol 3,4,5-trisphosphate(7-) (MNXM726371; biggM:pail345p_cho)

The same reaction in each source database:
- BiGG: ADP C10H12N5O10P2 + H+ + 1-phosphatidyl-1D-myo-inositol 3,4,5-trisphosphate(7-) = ATP C10H12N5O13P3 + 1-phosphatidyl-1D-myo-inositol 3,4-bisphosphate(5-)

Names: Phosphatidylinositol 3,4-bisphosphate 5-kinase; Phosphatidylinositol 3,4-bisphosphate 5-kinase, nuclear

Source identifiers: BiGG PI34P5K_cho, BiGG PI34P5Kn_cho
MetaNetX MNXR102700
